Valine, Leucine, and Isoleucine Metabolism in Escherichia coli str. K-12 substr. MG1655
Subsystem of iJO1366, a genome-scale metabolic model of Escherichia coli str. K-12 substr. MG1655. It holds 16 reactions and 15 genes.

reaction | equation | compartment | EC | gene rule | PMID
Dihydroxy-acid dehydratase (2,3-dihydroxy-3-methylbutanoate) | (R)-2,3-Dihydroxy-3-methylbutanoate → 3-Methyl-2-oxobutanoate + H2O | cytosol | 4.2.1.9 | ilvD | -
2-isopropylmalate synthase | 3-Methyl-2-oxobutanoate + Acetyl-CoA + H2O → 3-Carboxy-3-hydroxy-4-methylpentanoate + Coenzyme A + H+ | cytosol | 2.3.3.13 | leuA | -
2-isopropylmalate hydratase | 2-Isopropylmaleate + H2O ⇌ 3-Carboxy-3-hydroxy-4-methylpentanoate | cytosol | 4.2.1.33 | leuD and leuC | -
Valine transaminase | 2-Oxoglutarate + L-Valine ⇌ 3-Methyl-2-oxobutanoate + L-Glutamate | cytosol | 2.6.1.42, 2.6.1.6 | ilvE | -
Valine-pyruvate aminotransferase | 3-Methyl-2-oxobutanoate + L-Alanine ⇌ Pyruvate + L-Valine | cytosol | 2.6.1.66 | avtA | -
2-aceto-2-hydroxybutanoate synthase | 2-Oxobutanoate + H+ + Pyruvate → (S)-2-Aceto-2-hydroxybutanoate + CO2 | cytosol | 2.2.1.6 | (ilvN and ilvB) or (ilvI and ilvH) | -
Ketol-acid reductoisomerase (2-Acetolactate) | (S)-2-Aceto-2-hydroxybutanoate + H+ + Nicotinamide adenine dinucleotide phosphate - reduced ⇌ (R)-2,3-Dihydroxy-3-methylpentanoate + Nicotinamide adenine dinucleotide phosphate | cytosol | 1.1.1.86 | ilvC | -
Dihydroxy-acid dehydratase (2,3-dihydroxy-3-methylpentanoate) | (R)-2,3-Dihydroxy-3-methylpentanoate → (S)-3-Methyl-2-oxopentanoate + H2O | cytosol | 4.2.1.9 | ilvD | -
Isoleucine transaminase | 2-Oxoglutarate + L-Isoleucine ⇌ (S)-3-Methyl-2-oxopentanoate + L-Glutamate | cytosol | 2.6.1.42 | ilvE | -
Leucine transaminase (irreversible) | 4-Methyl-2-oxopentanoate + L-Glutamate → 2-Oxoglutarate + L-Leucine | cytosol | 2.6.1.42, 2.6.1.6, 2.6.1.67 | ilvE or tyrB | -
Acetolactate synthase | H+ + 2 Pyruvate → (S)-2-Acetolactate + CO2 | cytosol | 2.2.1.6 | (ilvN and ilvB) or (ilvI and ilvH) | -
Ketol-acid reductoisomerase (2,3-dihydroxy-3-methylbutanoate) | (R)-2,3-Dihydroxy-3-methylbutanoate + Nicotinamide adenine dinucleotide phosphate ⇌ (S)-2-Acetolactate + H+ + Nicotinamide adenine dinucleotide phosphate - reduced | cytosol | 1.1.1.86, 1.1.1.383 | ilvC | -
3-isopropylmalate dehydrogenase | 3-Carboxy-2-hydroxy-4-methylpentanoate + Nicotinamide adenine dinucleotide → 3-Carboxy-4-methyl-2-oxopentanoate + H+ + Nicotinamide adenine dinucleotide - reduced | cytosol | 1.1.1.85 | leuB | -
2-Oxo-4-methyl-3-carboxypentanoate decarboxylation | 3-Carboxy-4-methyl-2-oxopentanoate + H+ → 4-Methyl-2-oxopentanoate + CO2 | cytosol | 1.1.1.85 | none (spontaneous) | -
3-isopropylmalate dehydratase | 3-Carboxy-2-hydroxy-4-methylpentanoate ⇌ 2-Isopropylmaleate + H2O | cytosol | 4.2.1.33 | leuD and leuC | -
L-threonine deaminase | L-Threonine → 2-Oxobutanoate + Ammonium | cytosol | 4.3.1.19 | tdcB or ilvA | -